MNXR178022: trans-2-enoyl-CoA reductase (NAD)

Reaction: NADH + TRANS-D2-ENOYL-COA = ACYL-COA + NAD(+)
Not balanced or not checked.
Compounds:
- NADH (MNXM10; chebi:57945), C21H27N7O14P2, charge -2, SMILES NC(=O)C1=CN([C@@H]2O[C@H](COP(=O)([O-])OP(=O)([O-])OC[C@H]3O[C@@H](N4C=NC5=C4N=CN=C5N)[C@H](O)[C@@H]3O)[C@@H](O)[C@H]2O)C=CC1
- TRANS-D2-ENOYL-COA (MNXM683727; seedM:cpd28232), C25H35N7O17P3S*, charge -4, SMILES [*]C/C=C/C(=O)SCCNC(=O)CCNC(=O)[C@H](O)C(C)(C)COP(=O)([O-])OP(=O)([O-])OC[C@H]1O[C@@H](N2C=NC3=C(N)N=CN=C32)[C@H](O)[C@@H]1OP(=O)([O-])[O-]
- ACYL-COA (MNXM491059; seedM:cpd22234), C22H31N7O17P3S*, charge -4, SMILES [*]C(=O)SCCNC(=O)CCNC(=O)[C@H](O)C(C)(C)COP(=O)([O-])OP(=O)([O-])OC[C@H]1O[C@@H](N2C=NC3=C(N)N=CN=C32)[C@H](O)[C@@H]1OP(=O)([O-])[O-]
- NAD(+) (MNXM8; chebi:57540), C21H26N7O14P2, charge -1, SMILES NC(=O)C1=CC=C[N+]([C@@H]2O[C@H](COP(=O)([O-])OP(=O)([O-])OC[C@H]3O[C@@H](N4C=NC5=C4N=CN=C5N)[C@H](O)[C@@H]3O)[C@@H](O)[C@H]2O)=C1
EC numbers: 1.3.1.44 (trans-2-enoyl-CoA reductase (NAD(+)))

The same reaction in each source database:
- ModelSEED rxn27338 (trans-2-enoyl-CoA reductase (NAD); TRANS-2-ENOYL-COA-REDUCTASE-NAD+-RXN.c; acyl-CoA:NAD+ trans-2-oxidoreductase; trans-2-enoyl-CoA reductase (NAD+)): NAD + ACYL-COA = NADH + H+ + TRANS-D2-ENOYL-COA
- ModelSEED rxn27339 (trans-2-enoyl-CoA reductase (NAD); TRANS-2-ENOYL-COA-REDUCTASE-NAD+-RXN.m; acyl-CoA:NAD+ trans-2-oxidoreductase; trans-2-enoyl-CoA reductase (NAD+)): NAD + ACYL-COA = NADH + H+ + TRANS-D2-ENOYL-COA
